Ortholog: leucine-rich repeat-containing G protein-coupled receptor 5
KEGG ortholog K04308
Symbol: LGR5, GPR49

Pathways
* Wnt signaling pathway (map04310)

Functional classification
* KEGG Orthology (KO) > Brite Hierarchies > Protein families: signaling and cellular processes > G protein-coupled receptors
* G protein-coupled receptors > Rhodopsin family > Others > R-spondin

Genes in model organisms
* Homo sapiens (human): LGR5
* Mus musculus (house mouse): Lgr5
* Rattus norvegicus (rat): Lgr5

References
* Carmon KS et al. R-spondins function as ligands of the orphan receptors LGR4 and LGR5 to regulate Wnt/beta-catenin signaling. Proc Natl Acad Sci U S A 108:11452-7 (2011) doi:10.1073/pnas.1106083108
